Inhibition, 5-hydroxytryptamine transporter (5-HTT; SERT) leads to Increase, cilia movement
Key event relationship 1318, AOP-Wiki
Upstream event: Inhibition, 5-hydroxytryptamine transporter (5-HTT; SERT)
Downstream event: Increase, cilia movement

Part of:
- 5-hydroxytryptamine transporter (5-HTT) inhibition leading to population increase (AOP 195)
- 5-hydroxytryptamine transporter inhibition leading to decreased reproductive success and population decline (AOP 203)
- 5-hydroxytryptamine transporter inhibition leading to increased reproductive success and population increase (AOP 204)